Mir714 (MGI:MGI:3718559)
GO-CAM causal activity model. Organism: Mus musculus.

Annotated activities:
- Mir714 acts causally upstream of or within response to bacterium [expression pattern: PMID 24205035]
- Mir714 acts causally upstream of or within cellular response to amino acid stimulus (occurs in liver) [direct assay: PMID 20548288]